Organism: Homo sapiens

Regulation collected from pathway and interaction resources:
1. Signalling regulators without a cited paper, each activates [this gene product]: MYLK, MYLK2, MYLK3 [Wang]; ROCK1, ROCK2 [KEGG-MEDICUS, Wang]
2. Signalling regulators without a cited paper, each inhibits [this gene product]: PPP1CA, PPP1CB, PPP1CC, PPP1R12A [Wang]
3. JARID2 (Protein Jumonji) induces transcription of [this gene product] [GEREDB, TRRUST; PMID 18805276]

Intercellular roles and location: intracellular

Target: MYL7
Identifier: Q01449
Protein name: Myosin regulatory light chain 2, atrial isoform